Ketohexokinase (KHK, UniProt P50053)

Organism: Homo sapiens
EC: 2.7.1.3
Copies in the complex: 2

Reactions catalysed
D-Fructose + Adenosine triphosphate => Fructose 1-phosphate + Adenosine diphosphate